7,2,2'-trihydroxy-4',5'-methylenedioxyisoflav-3-ene (cpd35407) in ModelSEED biochemistry

formula C16H14O6, charge 0, mass 302.283; SMILES Oc1ccc2c(c1)OC[C@](O)(c1cc3c(cc1O)OCO3)C2; InChIKey HQMOTYNSXCURDB-INIZCTEOSA-N

MetaCyc CPD-20040

Consumed in:
- NADPH + O2 + H+ + 7,2,2'-trihydroxy-4',5'-methylenedioxyisoflav-3-ene => H2O + NADP + (3R,4R)-7,2,4,2'-tetrahydroxy-4',5'-methylenedioxyisoflav-3-ene (rxn40724)
- 7,2,2'-trihydroxy-4',5'-methylenedioxyisoflav-3-ene => H2O + 7,2'-dihydroxy-4',5'-methylenedioxyisoflav-3-ene (rxn46916)